# PAD4, protein PHYTOALEXIN DEFICIENT 4 (Arabidopsis thaliana)

Lipid-related gene in the LIPID MAPS Proteome Database (LMP010542). Gene ID 824408. UniProt Q9S745.

Synonyms: ARABIDOPSIS PHYTOALEXIN DEFICIENT 4; ATPAD4; PAD4; PHYTOALEXIN DEFICIENT 4
Alternate names: protein PHYTOALEXIN DEFICIENT 4
EC Number: 2.3.1.-
Summary: Encodes a lipase-like gene that is important for salicylic acid signaling and function in resistance (R) gene-mediated and basal plant disease resistance. PAD4 can interact directly with EDS1, another disease resistance signaling protein. Expressed at elevated level in response to green peach aphid (GPA) feeding, and modulates the GPA feeding-induced leaf senescence through a mechanism that doesn't require camalexin synthesis and salicylic acid (SA) signaling. Required for the ssi2-dependent heightened resistance to GPA.
Disruption Phenotype: Impaired camalexin accumulation, reduced synthesis of salicylic acid (SA) and ethylene (ET), and altered expression of pathogenesis-related genes (e.g. PR1, ALD1, BGL2 and PR5) upon some pathogenic infections (e.g. P.syringae) and microbe-associated molecular patterns (MAMPs) recognition. Loss of the systemic acquired resistance response. Reduced fitness characterized by lower seed yield and survival rate. Increased sensitivity to P.syringae, H.arabidopsidis, turnip crinkle virus (TCV) and E.orontii. These phenotypes are reversed by SA treatment. Altered sensitivity to jasmonic acid (JA) and ethylene (ET) signaling. Decreased susceptibility to the fungal toxin fumonisin B1 (FB1) that mediates programmed cell death (PCD). Impaired induction of EDS5/SID1 expression after UV-C light exposure and pathogen attack. Altered LSD1-dependent acclimatization to light conditions that promote excess excitation energy (EEE). Impaired formation of lysigenous aerenchyma in response to hypoxia. Reduced resistance against green peach aphid (GPA, M.persicae) due to increased phloem sap uptake, reduced accumulation of antibiotic activity in petiole exudates, and delayed leaf senescence in insect-infested tissue, including chlorophyll loss, cell death, and senescence associated genes (SAG) expression. Loss of [5-(3,4-dichlorophenyl)furan-2-yl]- piperidine-1-ylmethanethione- (DFPM-) induced root growth arrest and inhibition of stomatal closing mediated by abscisic acid (ABA). {ECO:0000269 PubMed:10557364, ECO:0000269 PubMed:10796016, ECO:0000269 PubMed:11041879, ECO:0000269 PubMed:11574472, ECO:0000269 PubMed:11595797, ECO:0000269 PubMed:11826312, ECO:0000269 PubMed:11846877, ECO:0000269 PubMed:14617091, ECO:0000269 PubMed:15347794, ECO:0000269 PubMed:15447647, ECO:0000269 PubMed:15773856, ECO:0000269 PubMed:16299172, ECO:0000269 PubMed:16353557, ECO:0000269 PubMed:16813576, ECO:0000269 PubMed:17431038, ECO:0000269 PubMed:17725549, ECO:0000269 PubMed:18005228, ECO:0000269 PubMed:18055613, ECO:0000269 PubMed:18266921, ECO:0000269 PubMed:20367470, ECO:0000269 PubMed:22353573, ECO:0000269 PubMed:23275581, ECO:0000269 PubMed:23400705, ECO:0000269 PubMed:8725243, ECO:0000269 PubMed:9136026, ECO:0000269 PubMed:9634589, ECO:0000269 PubMed:9881167}.
Function: Probable lipase required downstream of MPK4 for accumulation of the plant defense-potentiating molecule, salicylic acid, thus contributing to the plant innate immunity against invasive biotrophic pathogens and to defense mechanisms upon recognition of microbe-associated molecular patterns (MAMPs). Participates in the regulation of various molecular and physiological processes that influence fitness. Together with SG101, required for programmed cell death (PCD) triggered by NBS- LRR resistance proteins (e.g. RPS4, RPW8.1 and RPW8.2) in response to the fungal toxin fumonisin B1 (FB1) and avirulent pathogens (e.g. P.syringae pv. tomato strain DC3000 avrRps4 and pv. maculicola, turnip crinkle virus (TCV), and H.arabidopsidis isolates CALA2, EMOY2, EMWA1 and HIND4). Together with EDS1, confers a basal resistance by restricting the growth of virulent pathogens (e.g. H.arabidopsidis isolates NOCO2 and EMCO5, E.orontii isolate MGH, and P.syringae pv. tomato strain DC3000 or expressing HopW1-1 (HopPmaA)). Necessary for the salicylic acid- (SA-) dependent systemic acquired resistance (SAR) response that involves expression of multiple defense responses, including synthesis of the phytoalexin camalexin and expression of pathogenesis-related genes (e.g. PR1, ALD1, BGL2 and PR5) in response to pathogens, triggering a signal amplification loop that increases SA levels via EDS5 and SID2, but, together with EDS1, seems to repress the ethylene/jasmonic acid (ET/JA) defense pathway. May also function in response to abiotic stresses such as UV-C light and LSD1-dependent acclimatization to light conditions that promote excess excitation energy (EEE), probably by transducing redox signals and modulating stomatal conductance. Regulates the formation of lysigenous aerenchyma in hypocotyls in response to hypoxia, maybe via hydrogen peroxide production. Modulates leaf senescence in insect-infested tissue and triggers a phloem-based defense mechanism including antibiosis (e.g. green peach aphid (GPA), M.persicae) to limit phloem sap uptake and insect growth, thus providing an EDS1-independent basal resistance to insects. Also involved in regulation of root meristematic zone- targeted growth arrest together with EDS1 and in a VICTR-dependent manner. {ECO:0000269 PubMed:10557364, ECO:0000269 PubMed:10796016, ECO:0000269 PubMed:11041879, ECO:0000269 PubMed:11574472, ECO:0000269 PubMed:11595797, ECO:0000269 PubMed:11826312, ECO:0000269 PubMed:11846877, ECO:0000269 PubMed:14617091, ECO:0000269 PubMed:15347794, ECO:0000269 PubMed:15447647, ECO:0000269 PubMed:15773856, ECO:0000269 PubMed:16040633, ECO:0000269 PubMed:16299172, ECO:0000269 PubMed:16353557, ECO:0000269 PubMed:16813576, ECO:0000269 PubMed:17431038, ECO:0000269 PubMed:17725549, ECO:0000269 PubMed:18005228, ECO:0000269 PubMed:18055613, ECO:0000269 PubMed:18266921, ECO:0000269 PubMed:20367470, ECO:0000269 PubMed:21434927, ECO:0000269 PubMed:22072959, ECO:0000269 PubMed:22353573, ECO:0000269 PubMed:23275581, ECO:0000269 PubMed:23400705, ECO:0000269 PubMed:8725243, ECO:0000269 PubMed:9136026, ECO:0000269 PubMed:9634589, ECO:0000269 PubMed:9881167}.
Induction: By benzothiadiazole (BTH), at site of green peach aphid feeding (GPA, M.persicae) via TPS11-dependent trehalose accumulation, and H.arabidopsidis. Induced by P.syringae in a NPR1-independent manner, and by salicylic acid (SA) in a NPR1- dependent manner. {ECO:0000269 PubMed:10557364, ECO:0000269 PubMed:11574472, ECO:0000269 PubMed:16299172, ECO:0000269 PubMed:21426427, ECO:0000269 PubMed:21434927, ECO:0000269 PubMed:22990443}.
Similarity: Belongs to the AB hydrolase superfamily. Lipase family. {ECO:0000305}.
Subcellular Location: Nucleus. Cytoplasm. Note=Can move to the cytoplasm when in complex with EDS1.
Subunit: Part of a nuclear complex made of EDS1, SG101 and PAD4 that can be redirected to the cytoplasm in the presence of an extranuclear form of EDS1. Sabilized by direct interaction with EDS1 in infected leaves. Part of a nuclear protein complex made of VICTR, PAD4 and EDS1 (PubMed:23275581). Interacts with VICTR (PubMed:23275581). Interacts with EDS1 (PubMed:24331460). {ECO:0000269 PubMed:11574472, ECO:0000269 PubMed:16040633, ECO:0000269 PubMed:21434927, ECO:0000269 PubMed:22072959, ECO:0000269 PubMed:23275581, ECO:0000269 PubMed:24331460}.
GO function: lipase activity (ISS); transferase activity (IEA)
GO process: aerenchyma formation (IMP); cellular response to trehalose stimulus (IDA); defense response to bacterium, incompatible interaction (IMP); defense response to insect (IMP); ethylene-activated signaling pathway (IEA); leaf senescence (IMP); lipid catabolic process (IEA); negative regulation of defense response (IMP); negative regulation of ethylene-activated signaling pathway (IGI); plant-type hypersensitive response (IEA); positive regulation of camalexin biosynthetic process (IMP); positive regulation of cell death (IMP); positive regulation of defense response to bacterium (IMP); positive regulation of defense response to insect (IMP); positive regulation of salicylic acid mediated signaling pathway (IGI); regulation of hydrogen peroxide metabolic process (IMP); regulation of jasmonic acid mediated signaling pathway (IGI); regulation of salicylic acid biosynthetic process (IMP); regulation of salicylic acid mediated signaling pathway (IMP); response to bacterium (IDA); response to hypoxia (IMP); response to insect (IDA); response to other organism (IEP); response to salicylic acid (IDA); response to UV-C (IMP); systemic acquired resistance (IEP); systemic acquired resistance, salicylic acid mediated signaling pathway (IMP)
GO component: cytoplasm (IDA); nucleus (IDA)
Domains: Alpha/Beta hydrolase fold; Fungal lipase-like domain